Enzyme: caffeoyl-CoA reductase
EC 1.3.1.108
Class: Oxidoreductases > Acting on the CH-CH group of donors > With NAD+ or NADP+ as acceptor
Systematic name: 3-(3,4-dihydroxyphenyl)propanoyl-CoA:NAD+,ferredoxin oxidoreductase
Also called: electron-bifurcating caffeoyl-CoA reductase; caffeoyl-CoA reductase-Etf complex; hydrocaffeoyl-CoA:NAD+,ferredoxin oxidoreductase

Reaction:
* 3-(3,4-dihydroxyphenyl)propanoyl-CoA + 2 NAD+ + 2 reduced ferredoxin [iron-sulfur] cluster = (2E)-3-(3,4-dihydroxyphenyl)prop-2-enoyl-CoA + 2 NADH + 2 oxidized ferredoxin [iron-sulfur] cluster

Reactions in KEGG:
* Dihydrocaffeoyl-CoA + 2 NAD+ + 2 Reduced ferredoxin <=> Caffeoyl-CoA + 2 NADH + 2 Oxidized ferredoxin (R11674)

Substrates:
* 3-(3,4-dihydroxyphenyl)propanoyl-CoA; NAD+; reduced ferredoxin [iron-sulfur] cluster

Products:
* (2E)-3-(3,4-dihydroxyphenyl)prop-2-enoyl-CoA; NADH; oxidized ferredoxin [iron-sulfur] cluster

Comment:
* The enzyme, characterized from the bacterium Acetobacterium woodii, contains two [4Fe-4S] clusters and FAD. The enzyme couples the endergonic ferredoxin reduction with NADH as reductant to the exergonic reduction of caffeoyl-CoA with the same reductant. It uses the mechanism of electron bifurcation to overcome the steep energy barrier in ferredoxin reduction. It also reduces 4-coumaroyl-CoA and feruloyl-CoA.

Orthologs:
* caffeyl-CoA reductase-Etf complex subunit CarE (carE, K22432)
* caffeyl-CoA reductase-Etf complex subunit CarD (carD, K22431)
* caffeyl-CoA reductase-Etf complex subunit CarC (carC, K22430)

History:
* EC 1.3.1.108 created 2015

References:
* Bertsch J et al. An electron-bifurcating caffeyl-CoA reductase. J Biol Chem 288:11304-11 (2013) PMID:23479729
